Data on one enzyme class from the literature (BRENDA)
Reaction: 3'-phosphoadenylyl sulfate + H2O = adenosine 3',5'-bisphosphate + sulfate
Natural substrates and products in Ovis aries: 3'-phosphoadenylylsulfate + H2O -> adenosine 3',5'-bisphosphate + SO42- [Balasubramanian 1962]
Metals and ions in Ovis aries: Co2+ [Balasubramanian 1962]; Mg2+ [Balasubramanian 1962]; Mn2+ [Balasubramanian 1962]; Ni2+ [Balasubramanian 1962]
Inhibitors (-) in Ovis aries: ADP [Balasubramanian 1962]; ATP [Balasubramanian 1962]; BAL (bronchoalveolar lavage, 0.1 mM) [Balasubramanian 1962]; Cu2+ [Balasubramanian 1962]; cysteine [Balasubramanian 1962]; glutathione [Balasubramanian 1962]; KF [Balasubramanian 1962]
KM in Ovis aries: 0.045 mM for 3'-phosphoadenylylsulfate ([35S]) [Balasubramanian 1962]
Specific activity in Ovis aries: 520 units/mg, 1 unit of enzyme is 2000 counts of [35S]sulfate/100 s [Balasubramanian 1962]
Source tissue in Ovis aries: brain [Balasubramanian 1962]
pH optimum in Ovis aries: 6 (addition of Tris acetate buffer) [Balasubramanian 1962]
Storage in Ovis aries: frozen conditions, 4 weeks [Balasubramanian 1962]
Natural substrates and products in Bos taurus: 3'-phosphoadenylylsulfate + H2O -> adenosine 3',5'-bisphosphate + SO42- [Denner 1973]
Inhibitors (-) in Bos taurus: 3'-phosphoadenosine 5'-phosphate (0.2 mM) [Denner 1973]; ADP (0.1 mM) [Denner 1973]; AMP (0.1 mM) [Denner 1973]; ATP (0.1 mM) [Denner 1973]; Co2+ (0.2 mM) [Denner 1973]; Hg2+ (0.2 mM) [Denner 1973]; Mg2+ (0.2 mM) [Denner 1973]; Mn2+ (0.2 mM) [Denner 1973]; Pb2+ (0.2 mM) [Denner 1973]
KM in Bos taurus: 0.017 mM for 3'-phosphoadenylylsulfate [Denner 1973]
Source tissue in Bos taurus: liver [Denner 1973]
pH optimum in Bos taurus: 9.4 (addition of 0.1M glycine-glycylglycine-NaOH) [Denner 1973]
Source tissue in Mus musculus / Rattus norvegicus: liver (enzyme activity is higher in placenta and fetal or newborn livers than in adult liver) [Anderson 1978]; placenta (enzyme activity is higher in placenta and fetal or newborn livers than in adult liver) [Anderson 1978]

Enzyme: EC 3.6.2.2: phosphoadenylylsulfatase.
Class: Hydrolases > Acting on acid anhydrides > In sulfonyl-containing anhydrides
Synonyms: 3-phosphoadenosine 5-phosphosulfate sulfatase, 3-phosphoadenylyl sulfatase, PAPS sulfatase, PAPS sulfohydrolase
KEGG pathways: Purine metabolism; Sulfur metabolism
Protein in Ovis aries: studied in [Balasubramanian 1962]
Protein in Bos taurus: studied in [Denner 1973]
Protein in Mus musculus / Rattus norvegicus: studied in [Anderson 1978]

References:
[Denner 1973] Denner, W.H.B.; Stokes, A.M.; Rose, F.A.; Dodgson, K.S. Separation and properties of the soluble 3'-phosphoadenosine 5'-phosphosulphate-degrading enzymes of bovine liver (1973), Biochim. Biophys. Acta, 315, 394-401.
[Balasubramanian 1962] Balasubramanian, A.S.; Bachhawat, B.K. Enzymic degradation of active sulphate (1962), Biochim. Biophys. Acta, 59, 389-397.
[Anderson 1978] Anderson, L.M.; McDonald, J.J.; Budinger, J.M.; Mountain, I.M.; Brown, G.B. 3-Hydroxyxanthine: transplacental effects and ontogeny of related sulfate metabolism in rats and mice (1978), J. Natl. Cancer Inst., 61, 1405-1410.